PHF19: pathway-derived functional interactions
Reactome functional interaction network. Organism: Homo sapiens.

- PHF19 is acted on by [expression control] CTCFL, E2F6, EGR1, GATA2, HDAC2, HMGN3, JUN, MAX, MYC, SETDB1, SIN3A, SMARCA4, SMARCB1, SMC3, SPI1, TAF1, YY1, ZBTB7A.
- PHF19 is functionally linked, without direction, to [same complex, shared input] H3-3A, H3C1, H3C15, H4C1.
- PHF19 is functionally linked, without direction, to [same complex] EED, EZH2, RBBP4, RBBP7, SUZ12.